A KEGG ortholog group

## Functional classification
* KEGG Orthology (KO) > Not Included in Pathway or Brite > Unclassified: genetic information processing > Viral proteins

Name of this ortholog: Aeromonas phage 3'-5' exoribonuclease
KEGG ortholog K27362
